Rad51b (MGI:MGI:1099436)
GO-CAM causal activity model. Organism: Mus musculus.

Annotated activities:
- Rad51b acts causally upstream of or within blastocyst growth [mutant phenotype: PMID 10567591]
- Rad51b acts causally upstream of or within positive regulation of cell population proliferation [mutant phenotype: PMID 10567591]
- Rad51b acts causally upstream of or within in utero embryonic development [mutant phenotype: PMID 10567591]
- Rad51b acts causally upstream of or within somite development [mutant phenotype: PMID 10567591]